Organism: Homo sapiens

Ligands in cell-cell communication lists:
1. Arachidonic acid: listed by MEBOCOST; metabolite channel

Receptor: LRRC8A
Protein name: Volume-regulated anion channel subunit LRRC8A